MNXR131469: alpha-amylase

Reaction: alpha-maltotetraose + H(+) + 4-nitrophenol = p-Nitrophenylmaltotetraoside + H2O
Mass and charge balanced.
EC numbers: 3.2.1.1 (alpha-amylase)

The same reaction in each source database:
- SABIO-RK 12723: H2O + p-Nitrophenylmaltotetraoside = p-Nitrophenol + Maltotetraose
